Candidate Homo sapiens genes, from OCR of the figure and alias matching: LPA, NHERF1, SCRIB, PTEN, DLG1, PDLIM2

Caption: The effects of virus mediated targeting of PDZ proteins often converge on the PI3K/AKT signal transduction pathway. A schematic of the PI3K/AKT pathway showing the PDZ proteins involved that are targets of the viral proteins. PDZ proteins are identified by black outline. PIP2 and PIP3 are phosphoinositides. The reader should refer to the text for a fuller explanation of the effects of the virus proteins on the signalling pathway.
Paper: Viral Interactions with PDZ Domain-Containing Proteins—An Oncogenic Trait?. Claire D. James, et al. Pathogens. 2016 Mar;5(1):8. PMC4810129, F2
Pathway figure: Effects of virus mediated targeting of PDZ proteins often converge on the PI3K/AKT signal transduction pathway
